Schematic pathophysiologic pathway leading to exercise intolerance and exertional dyspnea in pulmonary hypertension
Pulmonary Vascular Disease and Cardiopulmonary Exercise Testing. Pierantonio Laveneziana, et al. Front Physiol. 2020;11:964. PMC7425313, F1

Schematic pathophysiologic pathway leading to exercise intolerance and exertional dyspnea in pulmonary hypertension. RV, right ventricle; LV, left ventricle; V’E, minute ventilation; V’E/V’CO2, ratio of minute ventilation to carbon dioxide production; PETCO2, end-tidal pressure of carbon dioxide; VD/VT, dead space to tidal volume fraction; V’O2, oxygen consumption; WR, work rate; O2 pulse, V’O2 to heart rate (HR) ratio; V’CO2, carbon dioxide production; PvO2, venous pressure of oxygen; PaO2, arterial partial pressure of oxygen; PaCO2, arterial partial pressure of carbon dioxide. This is an original figure, no permission is required.
